Organism: Homo sapiens

Receptors in cell-cell communication lists:
1. NR3C1 (Glucocorticoid receptor): listed by MetaLinksDB; metabolite binding; score 800; metabolite activation

Ligand: Diflorasone